Reaction: glycerophosphatidylethanolamine [side 1] = glycerophosphatidylethanolamine [side 2]
Mass and charge balanced. Transport between compartments.
Compounds:
- glycerophosphatidylethanolamine (MNXM1364224; chebi:52330), C5H14NO6P, charge 0, SMILES NCCOP(=O)(O)OCC(O)CO

The same reaction in each source database:
- BiGG: Sn-Glycero-3-phosphoethanolamine [model boundary] = Sn-Glycero-3-phosphoethanolamine [extracellular]
- BiGG: Sn-Glycero-3-phosphoethanolamine [periplasm] = Sn-Glycero-3-phosphoethanolamine [extracellular]

Names: Sn-Glycero-3-phosphoethanolamine exchange; Glycero-3-phosphoethanolamine transport via diffusion (extracellular to periplasm)

Source identifiers: BiGG EX_g3pe_e, BiGG G3PEtex
MetaNetX MNXR153697
